Rbfox1: innate immunity interactions
Curated in InnateDB. Organism: Mus musculus.

Egr2 interacts with Rbfox1 (physical association; Rbfox1 dna). chromatin immunoprecipitation assay, CD4-positive helper T cell, lymphoid tissue, PMID 23548837